Organism: Homo sapiens

Regulation collected from pathway and interaction resources:
Signalling regulators without a cited paper, each activates [this gene product]: IL6 [Wang]
HNF1A (Hepatocyte nuclear factor 1-alpha) induces transcription of [this gene product] [HOCOMOCO, TFactS, DoRothEA confidence A; PMID 19304666]
STAT3 (Signal transducer and activator of transcription 3) induces transcription of [this gene product] [ENCODE-proximal, TRRUST, DoRothEA confidence D; PMID 19304666]
Binding partners, no direction known: [this gene product] [HINT, HPRD; PMID 11470158, 35761082]

Intercellular roles and location: ecm, extracellular, intracellular, ligand, secreted

Target: FGL1
Identifier: Q08830
Protein name: Fibrinogen-like protein 1